Cyclin-dependent kinase inhibitor 1 (CDKN1A, UniProt P38936)

Organism: Homo sapiens

Function:
May be involved in p53/TP53 mediated inhibition of cellular proliferation in response to DNA damage. Binds to and inhibits cyclin-dependent kinase activity, preventing phosphorylation of critical cyclin-dependent kinase substrates and blocking cell cycle progression. Functions in the nuclear localization and assembly of cyclin D-CDK4 complex and promotes its kinase activity towards RB1. At higher stoichiometric ratios, inhibits the kinase activity of the cyclin D-CDK4 complex. Inhibits DNA synthesis by DNA polymerase delta by competing with POLD3 for PCNA binding (PubMed:11595739).

Reactions it takes part in:
Deoxyribonucleic acid (DNA) => Cyclin-dependent kinase inhibitor 1
Cyclin-dependent kinase inhibitor 1 => Cell-cycle inhibition

Regulation:
Cyclin-dependent kinase inhibitor 1 activates (+) Cyclin-dependent kinase inhibitor 1